ModelSEED model template for Gram-positive bacteria, version 7. Each reaction is followed by the functional roles that bring it into a model.

ATP + CoA + Citrate => ADP + Phosphate + Acetyl-CoA + Oxaloacetate (rxn00257; conditional)
  requires: (ATP citrate synthase, beta chain (EC 2.3.3.8) AND ATP citrate synthase, alpha chain (EC 2.3.3.8)) OR (Citrate lyase, subunit 1 (EC 2.3.3.8) AND Citrate lyase, subunit 2 (EC 2.3.3.8))
L-Citramalyl-CoA <=> Pyruvate + Acetyl-CoA + H+ (rxn00177; conditional)
  requires: Citramalyl-CoA lyase (EC 4.1.3.-)
(3S)-Citryl-CoA <=> Acetyl-CoA + Oxaloacetate + H+ (rxn00259; conditional)
Succinyl-CoA + L-Malate <=> Succinate + Malyl-CoA (rxn00286; conditional)
FAD + Succinate + H+ => Fumarate + FADH2 (rxn00288; conditional)
  requires: (Succinate dehydrogenase hydrophobic membrane anchor protein AND Succinate dehydrogenase iron-sulfur protein (EC 1.3.99.1) AND Succinate dehydrogenase cytochrome b-556 subunit AND Succinate dehydrogenase cytochrome b558 subunit AND Succinate dehydrogenase flavoprotein subunit (EC 1.3.99.1)) OR (Fumarate reductase subunit C AND Fumarate reductase flavoprotein subunit (EC 1.3.99.1) AND Fumarate reductase subunit D)
NADPH + Acrylyl-CoA <=> NADP + Propionyl-CoA (rxn00668; conditional)
  requires: acrylyl-CoA reductase (NADPH) (EC 1.3.1.84) OR Acryloyl-CoA reductase AcuI/YhdH (EC 1.3.1.84)
ATP + CoA + H+ + Citrate => ADP + Phosphate + (3S)-Citryl-CoA (rxn00971; conditional)
  requires: Citrate--CoA ligase alpha chain (EC 6.2.1.18) AND Citrate--CoA ligase beta chain (EC 6.2.1.18)
CoA + 2-Oxoglutarate + 2 Oxidizedferredoxin => CO2 + H+ + Succinyl-CoA + 2 Reducedferredoxin (rxn14048; conditional)
  requires: 2-oxoglutarate/2-oxoacid ferredoxin oxidoreductase, gamma subunit (EC 1.2.7.-) AND 2-oxoglutarate/2-oxoacid ferredoxin oxidoreductase, alpha subunit (EC 1.2.7.-) AND 2-oxoglutarate/2-oxoacid ferredoxin oxidoreductase, delta subunit, ferredoxin-like 4Fe-4S binding protein (EC 1.2.7.-) AND 2-oxoglutarate/2-oxoacid ferredoxin oxidoreductase, beta subunit (EC 1.2.7.-)
Mesaconyl-CoA <=> Mesaconyl-C4-CoA + H+ (rxn16143; conditional)
  requires: Mesaconyl-CoA C1-C4 CoA transferase (EC 5.4.1.3)
H2O + Mesaconyl-C4-CoA + H+ <=> L-Citramalyl-CoA (rxn16142; conditional)
  requires: Mesaconyl-C4-CoA hydratase
PPi + AMP + 3-Hydroxypropanoyl-CoA <=> ATP + CoA + Hydracrylic acid (rxn16146; conditional)
  requires: 3-hydroxypropionyl-CoA synthase (EC 6.2.1.36)

These steps belong to the pathway Carbon fixation pathways in prokaryotes.